A lipid-related gene of Danio rerio (LIPID MAPS Proteome Database).

Similarity: Belongs to the protein prenyltransferase subunit alpha family. {ECO:0000305}.
Similarity: Contains 5 PFTA repeats. {ECO:0000255 PROSITE- ProRule:PRU00488}.
GO function: protein prenyltransferase activity (IEA)
GO process: protein prenylation (IEA)
Domains: Protein prenyltransferase, alpha subunit

The entry described above is ptar1, protein prenyltransferase alpha subunit repeat containing 1 (Danio rerio).